Automatic matches of the figure's words to Homo sapiens gene names (unchecked): ADH5, ALDH1L1, MOXD1, RASA1, RGS6

Caption: Schematic representation of methanol metabolism, heterologous rTCA cycle and MA export in O. polymorpha PMT. The central methanol metabolism mainly takes place in the peroxisome (double line) and branches into assimilatory pathway (dotted arrows) and dissimilatory pathway (dashed arrows). The heterologous rTCA reactions, namely pyruvate carboxylation to oxalacetate (OAA) via pyruvate carboxylase and OAA reduction to malate via malate dehydrogenase, and the malate permease MAE1 mediated transport take place in the cytoplasm (double-lined arrows)
Paper: Optimization and scale up of L-malic acid production from methanol by the methylotrophic yeast Ogataea polymorpha. Alessandra Mauri, et al. FEMS Yeast Res. 2026;26(NA). PMC13189001, F1
Pathway figure: Methanol metabolism, heterologous rTCA cycle and MA export in O
